Relations of Homo sapiens LACC1 in Comparative Toxicogenomics Database, through Pathway Commons
Pathway Commons computed the links between genes from records about chemicals. Many just mean that two genes share a chemical or a treatment in the cited papers.

LACC1 has its expression controlled by INS [PMID 28628672]; NOG [PMID 27188386]; TP53 [PMID 19946333].
LACC1 is affected by 17beta-estradiol [PMID 31614463]; 2,3,7,8-tetrachlorodibenzodioxine [PMID 20106945, 21632981, 32109520]; 2-palmitoylglycerol [PMID 37199045]; 3-isobutyl-1-methyl-7H-xanthine [PMID 28628672]; Copper [PMID 20971185]; Gold [PMID 29705079]; N(alpha)-methyl-L-tryptophan [PMID 31054353]; aflatoxin B1 [PMID 20106945, 21632981, 21641981, 22100608, 27153756]; all-trans-retinoic acid [PMID 33167477]; benzo[a]pyrene [PMID 20106945, 21632981, 21871943, 22316170, 30453624, 32234424]; calcitriol [PMID 16002434]; cisplatin [PMID 27392435, 27594783]; copper(II) sulfate [PMID 19549813]; dexamethasone [PMID 28628672]; dorsomorphin [PMID 27188386]; doxorubicin [PMID 25529476, 30031762]; entinostat [PMID 26272509, 27188386]; hydrogen peroxide [PMID 20044591]; indometacin [PMID 28628672]; mercury dibromide [PMID 26272509, 27188386]; panobinostat [PMID 26272509, 27188386]; perfluorohexanesulfonic acid [PMID 25812627]; perfluorononanoic acid [PMID 25812627]; perfluorooctane-1-sulfonic acid [PMID 27153767]; perfluorooctanoic acid [PMID 36326898].
LACC1 is affected by phenylmercury acetate [PMID 26272509, 27188386]; sunitinib [PMID 31533062]; trichostatin A [PMID 24935251, 26272509, 27188386]; urethane [PMID 28818685]; valproic acid [PMID 23179753, 24383497, 24935251, 25979313, 26272509, 27188386 and 2 more].